Crosstalk between UPR signalling pathways and lipogenesis
Endoplasmic Reticulum Stress and Lipid Metabolism: Mechanisms and Therapeutic Potential. Sana Basseri, et al. Biochem Res Int. 2012;2012:841362. PMC3238353, Figure 2

Crosstalk between UPR signalling pathways and lipogenesis. Phosphorylation of eIF2α and activation of the PERK pathway under high-fat diet-induced ER stress conditions allow for enhanced lipogenesis by inducing C/EBPα and decreasing Insig1 protein translation which increases activation of SREBP. However, under severe or prolonged ER stress conditions, CHOP expression may lead to dysregulation of the C/EBPs. Similarly, high-carbohydrate-diet-induced ER stress conditions depend on XBP1 for expression of lipogenic genes and increase of C/EBPα activity, both of which promote lipogenesis. However, severe ER stress conditions, imposed by tunicamycin, lead to XBP1-mediated inhibition of lipogenic gene expression. Furthermore, both XBP1 and ATF6 are important for apolipoprotein B secretion from hepatocytes and activation of fatty acid oxidation pathways (PPARα, PGC1α) under such conditions. These pathways culminate in attenuation of lipogenesis and prevention of fatty liver disease under severe ER stress.

Text mining of the figure suggests these Homo sapiens genes: ATF6, EIF2A, INSIG1, APOB, ATF4, PPARA
